L-serine biosynthesis: steps and enzymes across species

Class: Amino-acid biosynthesis. Curated in 287 organisms.

Sub-pathway: L-serine from 3-phospho-D-glycerate
Step 1 of 3:
- D-3-phosphoglycerate dehydrogenase (EC 1.1.1.95, 1.1.1.399), 12 proteins: (2R)-3-phosphoglycerate + NAD(+) = 3-phosphooxypyruvate + NADH + H(+); (R)-2-hydroxyglutarate + NAD(+) = 2-oxoglutarate + NADH + H(+)
- D-3-phosphoglycerate dehydrogenase (EC 1.1.1.95, 1.1.1.399, 1.1.1.37), 6 proteins: (2R)-3-phosphoglycerate + NAD(+) = 3-phosphooxypyruvate + NADH + H(+); (R)-2-hydroxyglutarate + NAD(+) = 2-oxoglutarate + NADH + H(+); (S)-malate + NAD(+) = oxaloacetate + NADH + H(+)
- D-3-phosphoglycerate dehydrogenase (EC 1.1.1.95), 5 proteins: (2R)-3-phosphoglycerate + NAD(+) = 3-phosphooxypyruvate + NADH + H(+)
- D-3-phosphoglycerate dehydrogenase 1 (EC 1.1.1.95, 1.1.1.399), 1 protein: (2R)-3-phosphoglycerate + NAD(+) = 3-phosphooxypyruvate + NADH + H(+); (R)-2-hydroxyglutarate + NAD(+) = 2-oxoglutarate + NADH + H(+)
- D-3-phosphoglycerate dehydrogenase 2 (EC 1.1.1.95, 1.1.1.399), 1 protein: (2R)-3-phosphoglycerate + NAD(+) = 3-phosphooxypyruvate + NADH + H(+); (R)-2-hydroxyglutarate + NAD(+) = 2-oxoglutarate + NADH + H(+)
- D-3-phosphoglycerate dehydrogenase 1, chloroplastic (EC 1.1.1.95), 1 protein: (2R)-3-phosphoglycerate + NAD(+) = 3-phosphooxypyruvate + NADH + H(+)
- D-3-phosphoglycerate dehydrogenase 2, chloroplastic (EC 1.1.1.95), 1 protein: (2R)-3-phosphoglycerate + NAD(+) = 3-phosphooxypyruvate + NADH + H(+)
- D-3-phosphoglycerate dehydrogenase 3, chloroplastic (EC 1.1.1.95), 1 protein: (2R)-3-phosphoglycerate + NAD(+) = 3-phosphooxypyruvate + NADH + H(+)
- Putative D-3-phosphoglycerate dehydrogenase (EC 1.1.1.95, 1.1.1.399), 1 protein: (2R)-3-phosphoglycerate + NAD(+) = 3-phosphooxypyruvate + NADH + H(+); (R)-2-hydroxyglutarate + NAD(+) = 2-oxoglutarate + NADH + H(+)
Step 2 of 3:
- Phosphoserine aminotransferase (EC 2.6.1.52), 259 proteins: O-phospho-L-serine + 2-oxoglutarate = 3-phosphooxypyruvate + L-glutamate; 4-(phosphooxy)-L-threonine + 2-oxoglutarate = (R)-3-hydroxy-2-oxo-4-phosphooxybutanoate + L-glutamate
- Putative phosphoserine aminotransferase (EC 2.6.1.52), 9 proteins: O-phospho-L-serine + 2-oxoglutarate = 3-phosphooxypyruvate + L-glutamate; 4-(phosphooxy)-L-threonine + 2-oxoglutarate = (R)-3-hydroxy-2-oxo-4-phosphooxybutanoate + L-glutamate
- Probable phosphoserine aminotransferase (EC 2.6.1.52), 2 proteins: O-phospho-L-serine + 2-oxoglutarate = 3-phosphooxypyruvate + L-glutamate; 4-(phosphooxy)-L-threonine + 2-oxoglutarate = (R)-3-hydroxy-2-oxo-4-phosphooxybutanoate + L-glutamate
- Phosphoserine aminotransferase 1, chloroplastic (EC 2.6.1.52), 1 protein: O-phospho-L-serine + 2-oxoglutarate = 3-phosphooxypyruvate + L-glutamate; 4-(phosphooxy)-L-threonine + 2-oxoglutarate = (R)-3-hydroxy-2-oxo-4-phosphooxybutanoate + L-glutamate
- Phosphoserine aminotransferase 2, chloroplastic (EC 2.6.1.52), 1 protein: O-phospho-L-serine + 2-oxoglutarate = 3-phosphooxypyruvate + L-glutamate; 4-(phosphooxy)-L-threonine + 2-oxoglutarate = (R)-3-hydroxy-2-oxo-4-phosphooxybutanoate + L-glutamate
- Phosphoserine aminotransferase, chloroplastic (EC 2.6.1.52), 1 protein: O-phospho-L-serine + 2-oxoglutarate = 3-phosphooxypyruvate + L-glutamate; 4-(phosphooxy)-L-threonine + 2-oxoglutarate = (R)-3-hydroxy-2-oxo-4-phosphooxybutanoate + L-glutamate
Step 3 of 3:
- Phosphoserine phosphatase (EC 3.1.3.3), 27 proteins: O-phospho-L-serine + H2O = L-serine + phosphate; O-phospho-D-serine + H2O = D-serine + phosphate
- Phosphoserine phosphatase 1 (EC 3.1.3.3), 1 protein: O-phospho-L-serine + H2O = L-serine + phosphate; O-phospho-D-serine + H2O = D-serine + phosphate
- Putative phosphoserine phosphatase 2 (EC 3.1.3.3), 1 protein: O-phospho-L-serine + H2O = L-serine + phosphate; O-phospho-D-serine + H2O = D-serine + phosphate
- Phosphoserine phosphatase, chloroplastic (EC 3.1.3.3), 1 protein: O-phospho-L-serine + H2O = L-serine + phosphate; O-phospho-D-serine + H2O = D-serine + phosphate
- Phosphoserine phosphatase SerB2 (EC 3.1.3.3, 3.1.3.16), 1 protein: O-phospho-L-serine + H2O = L-serine + phosphate; O-phospho-D-serine + H2O = D-serine + phosphate; O-phospho-L-seryl-[protein] + H2O = L-seryl-[protein] + phosphate; O-phospho-L-threonyl-[protein] + H2O = L-threonyl-[protein] + phosphate
- Probable phosphoserine phosphatase (EC 3.1.3.3), 1 protein: O-phospho-L-serine + H2O = L-serine + phosphate; O-phospho-D-serine + H2O = D-serine + phosphate
- Phosphoserine phosphatase ThrH (EC 3.1.3.3), 1 protein: O-phospho-L-serine + H2O = L-serine + phosphate; O-phospho-D-serine + H2O = D-serine + phosphate
